nor-toralactone (cpd38778) in ModelSEED biochemistry

formula C14H10O5, charge 0; SMILES Cc1cc2cc3cc(=O)cc(O)c3c(O)c2c(O)o1; InChIKey SNAPJUKMANVXMJ-UHFFFAOYSA-N

Synonyms: 3-methyl-7,9,10-trihydroxy-1H-naphtho[2,3-c]pyran-1-one; 7,9,10-trihydroxy-3-methyl-1H-benzo[g]isochromen-1-one; 7,9,10-trihydroxy-3-methyl-1H-naphtho[2,3-c]pyran-1-one

ChEBI 146018

Formed in:
- Acetyl-CoA + 6 H+ + 6 Malonyl-CoA => 2 H2O + 7 CoA + 6 CO2 + nor-toralactone (rxn55356)
Consumed in:
- S-Adenosyl-L-methionine + nor-toralactone <=> S-Adenosyl-homocysteine + H+ + Toralactone (rxn55360)